alpha-D-Glc-(1->4)-alpha-D-Gal-(1->3)-alpha-D-GlcNAc-diphospho-ditrans,octacis-undecaprenol (cpd47352) in ModelSEED biochemistry

formula C75H123NO22P2, charge -2, mass 1452.738; SMILES CC(=O)N[C@H]1[C@@H](OP(=O)([O-])OP(=O)([O-])OC/C=C(/C)CC/C=C(/C)CC/C=C(/C)CC/C=C(/C)CC/C=C(/C)CC/C=C(/C)CC/C=C(/C)CC/C=C(/C)CC/C=C(\C)CC/C=C(\C)CCC=C(C)C)O[C@H](CO)[C@@H](O)[C@@H]1O[C@H]1O[C@H](CO)[C@H](O[C@H]2O[C@H](CO)[C@@H](O)[C@H](O)[C@H]2O)[C@H](O)[C@H]1O; InChIKey PGOLTABEHJUOKW-LOGAVEILSA-L

Synonyms: alpha-D-glucopyranosyl-(1->4)-alpha-D-galactopyranosyl-(1->3)-N-acetyl-alpha-D-glucosaminyl-diphospho-ditrans,octacis-undecaprenol

MetaCyc CPD-23779

Formed in:
- UDP-glucose + alpha-D-Gal-(1->3)-alpha-D-GlcNAc-diphospho-ditrans,octacis-undecaprenol <=> UDP + H+ + alpha-D-Glc-(1->4)-alpha-D-Gal-(1->3)-alpha-D-GlcNAc-diphospho-ditrans,octacis-undecaprenol (rxn59650)
Consumed in:
- UDP-glucose + alpha-D-Glc-(1->4)-alpha-D-Gal-(1->3)-alpha-D-GlcNAc-diphospho-ditrans,octacis-undecaprenol <=> UDP + H+ + alpha-D-Glc-(1->6)-alpha-D-Glc-(1->4)-alpha-D-Gal-(1->3)-alpha-D-GlcNAc-PP-undecaprenol (rxn59800)
- GDP-L-colitose + alpha-D-Glc-(1->4)-alpha-D-Gal-(1->3)-alpha-D-GlcNAc-diphospho-ditrans,octacis-undecaprenol <=> GDP + H+ + alpha-D-Col-(1->3)-alpha-D-Glc-(1->4)-alpha-D-Gal-(1->3)-alpha-D-GlcNAc-PP-Und (rxn60414)